iprodione
Danio rerio, Comparative Toxicogenomics Database, MeSH C033148

Iprodione results in decreased expression of mRNA:
- baxa, casp9, crhb, cxcl18b, cyp19a1a, esr1, thraa, thrb, tnfb, tp53 (PMID 29091792)

Iprodione results in increased expression of mRNA:
- casp3a, casp9, gata4, myh6, myh7, nkx2-5, nppa, tbx5b, tp53 (PMID 32829219)
- il1b (PMID 29091792)

Iprodione results in increased activity of protein:
- cat (PMID 32829219)

Iprodione affects the expression of mRNA:
- tshba (PMID 29091792)

Interactions in context:
- iprodione binds to and results in increased activity of AR protein (PMID 33049310)
- [iprodione co-treated with acetamiprid] results in decreased expression of BAXA mRNA (PMID 29091792)
- [iprodione co-treated with pyrachlostrobin] results in decreased expression of BAXA mRNA (PMID 29091792)
- [iprodione co-treated with pyrimethanil co-treated with acetamiprid] results in increased expression of BAXA mRNA (PMID 29091792)
- [iprodione co-treated with pyrimethanil] results in decreased expression of BAXA mRNA (PMID 29091792)
- astaxanthine inhibits the reaction [iprodione results in increased expression of CASP3A mRNA] (PMID 32829219)
- [iprodione co-treated with acetamiprid] results in decreased expression of CASP8 mRNA (PMID 29091792)
- [iprodione co-treated with pyrachlostrobin co-treated with acetamiprid co-treated with iprodione] results in increased expression of CASP8 mRNA (PMID 29091792)
- [iprodione co-treated with pyrachlostrobin co-treated with acetamiprid] results in increased expression of CASP8 mRNA (PMID 29091792)
- [iprodione co-treated with pyrachlostrobin] results in decreased expression of CASP8 mRNA (PMID 29091792)
- [iprodione co-treated with pyrimethanil co-treated with acetamiprid] results in increased expression of CASP8 mRNA (PMID 29091792)
- [iprodione co-treated with pyrimethanil] results in decreased expression of CASP8 mRNA (PMID 29091792)
- astaxanthine inhibits the reaction [iprodione results in increased expression of CASP9 mRNA] (PMID 32829219)
- [iprodione co-treated with acetamiprid] results in decreased expression of CASP9 mRNA (PMID 29091792)
- [iprodione co-treated with pyrachlostrobin] results in increased expression of CASP9 mRNA (PMID 29091792)
- [iprodione co-treated with pyrimethanil co-treated with acetamiprid] results in decreased expression of CASP9 mRNA (PMID 29091792)
- [iprodione co-treated with pyrimethanil] results in decreased expression of CASP9 mRNA (PMID 29091792)
- [iprodione co-treated with acetamiprid] results in decreased expression of CAT mRNA (PMID 29091792)
- [iprodione co-treated with pyrachlostrobin] results in decreased expression of CAT mRNA (PMID 29091792)
- [iprodione co-treated with pyrimethanil co-treated with acetamiprid] results in increased expression of CAT mRNA (PMID 29091792)
- [iprodione co-treated with acetamiprid] results in increased expression of CRHB mRNA (PMID 29091792)
- [iprodione co-treated with pyrachlostrobin co-treated with acetamiprid] results in increased expression of CRHB mRNA (PMID 29091792)
- [iprodione co-treated with pyrachlostrobin] results in decreased expression of CRHB mRNA (PMID 29091792)
- [iprodione co-treated with pyrimethanil co-treated with pyrachlostrobin co-treated with acetamiprid] results in increased expression of CRHB mRNA (PMID 29091792)
- [iprodione co-treated with pyrimethanil co-treated with pyrachlostrobin] results in increased expression of CRHB mRNA (PMID 29091792)
- [iprodione co-treated with pyrimethanil] results in decreased expression of CRHB mRNA (PMID 29091792)
- [iprodione co-treated with acetamiprid] results in increased expression of CXCL18B mRNA (PMID 29091792)
- [iprodione co-treated with pyrachlostrobin] results in increased expression of CXCL18B mRNA (PMID 29091792)
- [iprodione co-treated with pyrimethanil co-treated with acetamiprid] affects the expression of CXCL18B mRNA (PMID 29091792)
- [iprodione co-treated with pyrimethanil co-treated with pyrachlostrobin co-treated with acetamiprid] results in increased expression of CXCL18B mRNA (PMID 29091792)
- [iprodione co-treated with pyrimethanil co-treated with pyrachlostrobin] results in increased expression of CXCL18B mRNA (PMID 29091792)
- [iprodione co-treated with pyrimethanil] results in decreased expression of CXCL18B mRNA (PMID 29091792)
- [iprodione co-treated with acetamiprid] results in increased expression of CYP19A1A mRNA (PMID 29091792)
- [iprodione co-treated with pyrachlostrobin co-treated with acetamiprid] results in decreased expression of CYP19A1A mRNA (PMID 29091792)
- [iprodione co-treated with pyrachlostrobin] results in decreased expression of CYP19A1A mRNA (PMID 29091792)
- [iprodione co-treated with pyrimethanil co-treated with acetamiprid] results in increased expression of CYP19A1A mRNA (PMID 29091792)
- [iprodione co-treated with pyrimethanil co-treated with pyrachlostrobin co-treated with acetamiprid] results in increased expression of CYP19A1A mRNA (PMID 29091792)
- [iprodione co-treated with pyrimethanil co-treated with pyrachlostrobin] results in increased expression of CYP19A1A mRNA (PMID 29091792)
- [iprodione co-treated with pyrimethanil] results in decreased expression of CYP19A1A mRNA (PMID 29091792)
- [iprodione co-treated with acetamiprid] affects the expression of ESR1 mRNA (PMID 29091792)
- [iprodione co-treated with pyrachlostrobin] results in decreased expression of ESR1 mRNA (PMID 29091792)
- [iprodione co-treated with pyrimethanil] affects the expression of ESR1 mRNA (PMID 29091792)
- [iprodione co-treated with pyrimethanil co-treated with acetamiprid] results in increased expression of ESR1 mRNA (PMID 29091792)
- [iprodione co-treated with pyrimethanil co-treated with pyrachlostrobin co-treated with acetamiprid] affects the expression of ESR1 mRNA (PMID 29091792)
- iprodione binds to and results in increased activity of ESR2B protein (PMID 33049310)
- [iprodione co-treated with pyrachlostrobin co-treated with acetamiprid] results in increased expression of IL1B mRNA (PMID 29091792)
- [iprodione co-treated with pyrachlostrobin] results in increased expression of IL1B mRNA (PMID 29091792)
- [iprodione co-treated with pyrimethanil co-treated with acetamiprid] results in increased expression of IL1B mRNA (PMID 29091792)
- [iprodione co-treated with pyrimethanil co-treated with pyrachlostrobin co-treated with acetamiprid] results in increased expression of IL1B mRNA (PMID 29091792)
- astaxanthine inhibits the reaction [iprodione results in increased expression of NKX2.5 mRNA] (PMID 32829219)
- astaxanthine inhibits the reaction [iprodione results in increased expression of NPPA mRNA] (PMID 32829219)
- [iprodione co-treated with acetamiprid] results in decreased expression of SOD1 mRNA (PMID 29091792)
- [iprodione co-treated with pyrachlostrobin co-treated with acetamiprid] results in increased expression of SOD1 mRNA (PMID 29091792)
- [iprodione co-treated with pyrimethanil] results in increased expression of SOD1 mRNA (PMID 29091792)
- [iprodione co-treated with pyrachlostrobin co-treated with acetamiprid co-treated with pyrimethanil] results in increased expression of SOD2 mRNA (PMID 29091792)
- [iprodione co-treated with pyrachlostrobin co-treated with acetamiprid] results in increased expression of SOD2 mRNA (PMID 29091792)
- iprodione binds to and results in increased activity of THRAA protein (PMID 33049310)
- [iprodione co-treated with acetamiprid] results in decreased expression of THRAA mRNA (PMID 29091792)
- [iprodione co-treated with pyrachlostrobin co-treated with acetamiprid] results in increased expression of THRAA mRNA (PMID 29091792)
- [iprodione co-treated with pyrimethanil co-treated with acetamiprid] results in increased expression of THRAA mRNA (PMID 29091792)
- [iprodione co-treated with pyrimethanil] results in decreased expression of THRAA mRNA (PMID 29091792)
- [pyrachlostrobin co-treated with iprodione co-treated with pyrimethanil co-treated with acetamiprid] results in increased expression of THRAA mRNA (PMID 29091792)
- iprodione binds to and results in increased activity of THRB protein (PMID 33049310)
- [iprodione co-treated with acetamiprid] results in decreased expression of THRB mRNA (PMID 29091792)
- [iprodione co-treated with pyrachlostrobin co-treated with acetamiprid] results in increased expression of THRB mRNA (PMID 29091792)
- [iprodione co-treated with pyrachlostrobin] results in decreased expression of THRB mRNA (PMID 29091792)
- [iprodione co-treated with pyrimethanil co-treated with acetamiprid] results in decreased expression of THRB mRNA (PMID 29091792)
- [iprodione co-treated with pyrimethanil co-treated with pyrachlostrobin co-treated with acetamiprid] results in increased expression of THRB mRNA (PMID 29091792)
- [iprodione co-treated with pyrimethanil co-treated with pyrachlostrobin] results in decreased expression of THRB mRNA (PMID 29091792)
- [iprodione co-treated with pyrimethanil] results in decreased expression of THRB mRNA (PMID 29091792)
- [iprodione co-treated with acetamiprid] results in increased expression of TNFB mRNA (PMID 29091792)
- [iprodione co-treated with pyrachlostrobin co-treated with acetamiprid] results in increased expression of TNFB mRNA (PMID 29091792)
- [iprodione co-treated with pyrachlostrobin] results in increased expression of TNFB mRNA (PMID 29091792)
- [iprodione co-treated with pyrimethanil co-treated with acetamiprid] results in increased expression of TNFB mRNA (PMID 29091792)
- [iprodione co-treated with pyrimethanil co-treated with pyrachlostrobin co-treated with acetamiprid] results in increased expression of TNFB mRNA (PMID 29091792)
- [iprodione co-treated with pyrimethanil co-treated with pyrachlostrobin] results in increased expression of TNFB mRNA (PMID 29091792)
- [iprodione co-treated with pyrimethanil] results in decreased expression of TNFB mRNA (PMID 29091792)
- astaxanthine inhibits the reaction [iprodione results in increased expression of TP53 mRNA] (PMID 32829219)
- [iprodione co-treated with acetamiprid] results in decreased expression of TP53 mRNA (PMID 29091792)
- [iprodione co-treated with pyrachlostrobin] results in decreased expression of TP53 mRNA (PMID 29091792)
- [iprodione co-treated with pyrimethanil co-treated with acetamiprid] results in increased expression of TP53 mRNA (PMID 29091792)
- [iprodione co-treated with pyrimethanil co-treated with pyrachlostrobin co-treated with acetamiprid] results in increased expression of TP53 mRNA (PMID 29091792)
- [iprodione co-treated with pyrimethanil co-treated with pyrachlostrobin] results in increased expression of TP53 mRNA (PMID 29091792)
- [iprodione co-treated with pyrimethanil] results in decreased expression of TP53 mRNA (PMID 29091792)
- [iprodione co-treated with acetamiprid] results in decreased expression of TSHBA mRNA (PMID 29091792)
- [iprodione co-treated with pyrachlostrobin co-treated with acetamiprid] results in increased expression of TSHBA mRNA (PMID 29091792)
- [iprodione co-treated with pyrachlostrobin] results in increased expression of TSHBA mRNA (PMID 29091792)
- [iprodione co-treated with pyrimethanil co-treated with acetamiprid] results in increased expression of TSHBA mRNA (PMID 29091792)
- [iprodione co-treated with pyrimethanil co-treated with pyrachlostrobin co-treated with acetamiprid] results in increased expression of TSHBA mRNA (PMID 29091792)
- [iprodione co-treated with pyrimethanil co-treated with pyrachlostrobin] results in increased expression of TSHBA mRNA (PMID 29091792)
- [iprodione co-treated with pyrimethanil] results in decreased expression of TSHBA mRNA (PMID 29091792)

Effects on cell and tissue processes:
- iprodione results in increased apoptotic process, in Embryo, Nonmammalian, Myocytes, Cardiac (PMID 32829219)
- iprodione affects embryo development, in Embryo, Nonmammalian (PMID 32829219)
- iprodione results in decreased hatching, in Embryo, Nonmammalian (PMID 32829219)
- iprodione results in decreased heart contraction, in Embryo, Nonmammalian, Heart (PMID 32829219)
- astaxanthine inhibits the reaction [iprodione affects heart development], in Embryo, Nonmammalian, Heart (PMID 32829219)
- iprodione affects heart development, in Embryo, Nonmammalian, Heart (PMID 32829219)
- iprodione affects lipid catabolic process, in Embryo, Nonmammalian (PMID 32829219)
- [iprodione affects lipid catabolic process] which results in increased abundance of Malondialdehyde, in Embryo, Nonmammalian (PMID 32829219)
- astaxanthine inhibits the reaction [[iprodione affects reactive oxygen species metabolic process] which results in increased abundance of Reactive Oxygen Species], in Embryo, Nonmammalian (PMID 32829219)
- iprodione affects reactive oxygen species metabolic process, in Embryo, Nonmammalian (PMID 32829219)
- [iprodione affects reactive oxygen species metabolic process] which results in increased abundance of Reactive Oxygen Species, in Embryo, Nonmammalian (PMID 32829219)
- acetamiprid promotes the reaction [iprodione results in increased response to fungicide], in Embryo, Nonmammalian (PMID 29091792)
- [iprodione co-treated with pyrachlostrobin] promotes the reaction [acetamiprid results in increased response to fungicide], in Embryo, Nonmammalian (PMID 29091792)
- [iprodione co-treated with pyrimethanil co-treated with acetamiprid] results in increased response to fungicide, in Embryo, Nonmammalian (PMID 29091792)
- [iprodione co-treated with pyrimethanil] promotes the reaction [pyrachlostrobin results in increased response to fungicide], in Embryo, Nonmammalian (PMID 29091792)
- iprodione promotes the reaction [acetamiprid results in increased response to fungicide], in Embryo, Nonmammalian (PMID 29091792)
- iprodione promotes the reaction [pyrachlostrobin results in increased response to fungicide], in Embryo, Nonmammalian (PMID 29091792)
- iprodione promotes the reaction [pyrimethanil results in increased response to fungicide], in Embryo, Nonmammalian (PMID 29091792)
- iprodione results in increased response to fungicide, in Embryo, Nonmammalian (PMID 29091792)
- pyrachlostrobin promotes the reaction [iprodione results in increased response to fungicide], in Embryo, Nonmammalian (PMID 29091792)
- pyrimethanil promotes the reaction [iprodione results in increased response to fungicide], in Embryo, Nonmammalian (PMID 29091792)
